2-chloro-5-nitrobenzanilide
organism not stated, Comparative Toxicogenomics Database, MeSH C457499

2-chloro-5-nitrobenzanilide results in decreased activity of protein:
- PPARG (PMID 14662774)

Interactions in context:
- [2-chloro-5-nitrobenzanilide binds to and results in decreased activity of PPARG protein] promotes the reaction [manganese chloride promotes the reaction [[IFNG protein co-treated with TNF protein] results in increased chemical synthesis of Nitric Oxide]] (PMID 18041089)
- 2-chloro-5-nitrobenzanilide inhibits the reaction [Rosiglitazone promotes the reaction [PPARG protein results in increased activity of INSIG1 promoter]] (PMID 15073165)
- 2-chloro-5-nitrobenzanilide inhibits the reaction [Rosiglitazone promotes the reaction [RXRA protein results in increased activity of INSIG1 promoter]] (PMID 15073165)
- 2-chloro-5-nitrobenzanilide inhibits the reaction [NCOA6 protein binds to PPARG protein] (PMID 30920877)
- 2-chloro-5-nitrobenzanilide binds to and results in decreased activity of PPARG protein (PMID 12897060, 15751073, 15809511)
- 2-chloro-5-nitrobenzanilide binds to and results in increased activity of PPARG protein (PMID 21067863)
- 2-chloro-5-nitrobenzanilide inhibits the reaction [15-deoxyprostaglandin J2 binds to and results in increased activity of PPARG protein] (PMID 24025786)
- 2-chloro-5-nitrobenzanilide inhibits the reaction [dodecylbenzenesulfonic acid binds to and results in increased activity of PPARG protein] (PMID 24025786)
- 2-chloro-5-nitrobenzanilide inhibits the reaction [Rosiglitazone binds to and results in increased activity of PPARG protein] (PMID 24025786)
- 2-chloro-5-nitrobenzanilide inhibits the reaction [Sodium Dodecyl Sulfate binds to and results in increased activity of PPARG protein] (PMID 24025786)

Effects on cell and tissue processes:
- 2-chloro-5-nitrobenzanilide inhibits the reaction [ciglitazone results in increased apoptotic process], in Osteoblasts (PMID 16616945)
- 2-chloro-5-nitrobenzanilide inhibits the reaction [ciglitazone results in increased response to oxidative stress], in Osteoblasts (PMID 16616945)
